A KEGG ortholog group

## Diseases
Late-onset retinal degeneration (H01130)

## Functional classification
KEGG Orthology (KO) > Brite Hierarchies > Protein families: signaling and cellular processes > Domain-containing proteins not elsewhere classified
Domain-containing proteins not elsewhere classified > C1q domain-containing proteins > Adiponectin / short collagen group proteins

This ortholog is complement C1q and tumor necrosis factor-related protein 5.
KEGG ortholog K24212
Symbol: C1QTNF5

## Genes in model organisms
Homo sapiens (human): C1QTNF5
Mus musculus (house mouse): C1qtnf5
Rattus norvegicus (rat): C1qtnf5
Danio rerio (zebrafish): c1qtnf5

## References
Kameya S et al. Mfrp, a gene encoding a frizzled related protein, is mutated in the mouse retinal degeneration 6. Hum Mol Genet 11:1879-86 (2002) doi:10.1093/hmg/11.16.1879
